Pathway figure: STAT3 pathway switching is induced by EMT during breast cancer progression
Paper: Epithelial to Mesenchymal Transition Promotes Breast Cancer Progression via a Fibronectin-dependent STAT3 Signaling Pathway. Nikolas Balanis, et al. J Biol Chem. 2013 Jun 21;288(25):17954-17967. PMC3689941, F9
Automatic matches of the figure's words to Homo sapiens gene names (unchecked): EGFR, SRC, JAK2, STAT3

Caption: STAT3 pathway switching is induced by EMT during breast cancer progression. Early-stage BCs utilize SRC-dependent EGFR signaling to drive STAT3 activation and primary tumor growth. Although EGFR is capable of activating STAT3 downstream of FN engagement, the growth factor-stimulated pathway appears to be the prominent mode in pre-EMT cells. Late-stage BCs that have acquired EMT phenotypes utilize β1 integrin receptors to engage the ECM containing aberrant levels of FN thereby activating a FAK/PYK2:JAK2:STAT3 signaling cascade. This pathway may be clinically relevant at the metastatic tumor site and likely contributes to the resistance of BC to EGFR targeted therapies. Targets for pharmacological and immunological inhibitors used in this study are also highlighted.
